Pathway figure: Regulation of stomatal function by MAPK cascades and ROS signaling
Paper: A review of redox signaling and the control of MAP kinase pathway in plants. Yukun Liu, et al. Redox Biol. 2017 Apr;11:192-204. PMC5157795, F4

Caption: Regulation of stomatal function by MAPK cascades and ROS signaling. In H2O2signaling, AtMPK3 functions both in inhibition of stomatal opening and in promotion of stomatal closure. Defective MEKK1-AtMKK1/AtMKK2-AtMPK4 cascade affects ROS homeostasis and affects stomatal function. AtMPK12, may act redundantly with AtMPK9, regulates ROS-mediated stomatal closure in response to ABA. NtMPK4 and NaMPK4 regulate stomatal closure in response to O3 and H2O2, respectively.
